Peptidoglycan recycling in Escherichia coli O6:H1 (strain CFT073 / ATCC 700928 / UPEC)

Class: Cell wall biogenesis

Member: Anhydro-N-acetylmuramic acid kinase, gene anmK (c2032), UniProt Q8FH85, EC 2.7.1.170
  1,6-anhydro-N-acetyl-beta-muramate + ATP + H2O = N-acetyl-D-muramate 6-phosphate + ADP + H(+) [RHEA:24952]
  Function: Catalyzes the specific phosphorylation of 1,6-anhydro-N-acetylmuramic acid (anhMurNAc) with the simultaneous cleavage of the 1,6-anhydro ring, generating MurNAc-6-P. Is required for the utilization of anhMurNAc either imported from the medium or derived from its own cell wall murein, and thus plays a role in cell wall recycling.
  Evidence for the pathway: by sequence model
Member: Murein tetrapeptide carboxypeptidase, gene ldcA (c1641), UniProt P59238, EC 3.4.17.13
  N-acetyl-D-glucosaminyl-N-acetylmuramoyl-L-alanyl-meso-2,6-diaminoheptanedioyl-D-alanine + H2O = N-acetyl-D-glucosaminyl-N-acetylmuramoyl-L-alanyl-meso-2,6-diaminoheptanedioate + D-alanine [RHEA:48688]
  Location: Cytoplasm
  Function: Releases the terminal D-alanine residue from the cytoplasmic tetrapeptide recycling product L-Ala-gamma-D-Glu-meso-Dap-D-Ala. Can also cleave D-Ala from murein derivatives containing the tetrapeptide, i.e. MurNAc-tetrapeptide, UDP-MurNAc-tetrapeptide, GlcNAc-MurNAc-tetrapeptide, and GlcNAc-anhMurNAc-tetrapeptide. Does not act on murein sacculi or cross-linked muropeptides. The tripeptides produced by the LcdA reaction can then be reused as peptidoglycan building blocks; LcdA is thereby involved in murein recycling (By similarity).
Member: N-acetylmuramic acid 6-phosphate etherase, gene murQ (c2961), UniProt Q8FFB0, EC 4.2.1.126
  N-acetyl-D-muramate 6-phosphate + H2O = N-acetyl-D-glucosamine 6-phosphate + (R)-lactate [RHEA:26410]
  Evidence for the pathway: by sequence model
Member: N-acetyl-D-glucosamine kinase, gene nagK (c1394), UniProt Q8FIM5, EC 2.7.1.59
  N-acetyl-D-glucosamine + ATP = N-acetyl-D-glucosamine 6-phosphate + ADP + H(+) [RHEA:17417]
  Function: Catalyzes the phosphorylation of N-acetyl-D-glucosamine (GlcNAc) derived from cell-wall degradation, yielding GlcNAc-6-P.
  Evidence for the pathway: by sequence model
Member: Beta-hexosaminidase, gene nagZ (c1380), UniProt Q8FIN2, EC 3.2.1.52
  Hydrolysis of terminal non-reducing N-acetyl-D-hexosamine residues in N-acetyl-beta-D-hexosaminides.
  Location: Cytoplasm
  Function: Plays a role in peptidoglycan recycling by cleaving the terminal beta-1,4-linked N-acetylglucosamine (GlcNAc) from peptide-linked peptidoglycan fragments, giving rise to free GlcNAc, anhydro-N-acetylmuramic acid and anhydro-N-acetylmuramic acid-linked peptides.
  Evidence for the pathway: by sequence model
